Possible Homo sapiens genes, matched automatically to the figure's text: BDNF, NGF, IL18

Caption: NFC activates the cAMP/PKA/CREB signaling pathway to synergistically regulate the dual axis of synaptic repair and immune homeostasis
Paper: Multi‐Target Mechanisms of the Naofucong in Ameliorating Diabetes‐Associated Cognitive Dysfunction via cAMP/PKA/CREB‐Mediated Synaptic and Inflammatory Regulation. Mei Ma, et al. CNS Neurosci Ther. 2025 Dec;31(12). PMC12723193, F8
Pathway figure: Multi‐Target Mechanisms of the Naofucong in Ameliorating Diabetes‐Associated Cognitive Dysfunction via cAMP/PKA/CREB‐Mediated Synaptic and Inflammatory Regulation
